Novel pathway for the induction of epithelial cancer cell death by caerin 1
Caerin 1.1 and 1.9 peptides induce acute caspase 3/GSDME-mediated pyroptosis in epithelial cancer cells. Yuandong Luo, et al. Sci Rep. 2025;15(NA). PMC12008296, F6

A novel pathway for the induction of epithelial cancer cell death by caerin 1.1/1.9. One hour following caerin 1.1/1.9 treatment: HeLa cells activate caspase-3. Activated caspase-3 cleaves GSDME, resulting in membrane bubbling and the release of IL-18 and LDH. Following overnight treatment: HeLa cells upregulate the expression of Bax, downregulate Bcl-2, and show a decrease in mitochondrial membrane potential (MMP). This leads to the release of cytochrome c, which combines with Apaf-1 in the cytoplasm to form the apoptosome. The apoptosome activates caspase-9, which subsequently activates downstream caspase-3/7, resulting in HeLa cell apoptosis
